Pathway: acetyl-CoA biosynthesis
Organism: Coprothermobacter proteolyticus (strain ATCC 35245 / DSM 5265 / OCM 4 / BT)

Class: Metabolic intermediate biosynthesis

Sub-pathway: acetyl-CoA from acetate
Step 1 of 2: Acetate kinase, gene ackA (COPRO5265_0498), UniProt B5Y7W0, EC 2.7.2.1
  acetate + ATP = acetyl phosphate + ADP [RHEA:11352]
  Cofactors: Mg(2+), Mn(2+)
  Location: Cytoplasm
  Evidence for the pathway: by sequence model
